LMNA: innate immunity interactions
Curated in InnateDB. Organism: Homo sapiens.

ISG15 interacts with LMNA (physical association). affinity chromatography technology, PMID 16009940; unspecified method, epithelial cell, cervical cancer cell line, PMID 16009940
LMNA interacts with ACTL7A (physical association; ACTL7A dna). chromatin immunoprecipitation assay, fibroblast of dermis, dermis, PMID 24782521
LMNA interacts with BACE2 (physical association; BACE2 dna). chromatin immunoprecipitation assay, fibroblast of dermis, dermis, PMID 24782521
LMNA interacts with CDK2 (physical association). coimmunoprecipitation, embryonic stem cell line, PMID 21319273; affinity chromatography technology, PMID 21319273
LMNA interacts with DEFA3 (physical association; DEFA3 dna). chromatin immunoprecipitation assay, fibroblast of dermis, dermis, PMID 24782521
LMNA interacts with DNAL4 (physical association; DNAL4 dna). chromatin immunoprecipitation assay, fibroblast of dermis, dermis, PMID 24782521
LMNA interacts with LDHB (physical association; LDHB dna). chromatin immunoprecipitation assay, fibroblast of dermis, dermis, PMID 24782521
LMNA interacts with RPA4 (physical association; RPA4 dna). chromatin immunoprecipitation assay, fibroblast of dermis, dermis, PMID 24782521
LMNA interacts with SCN10A (physical association; SCN10A dna). chromatin immunoprecipitation assay, fibroblast of dermis, dermis, PMID 24782521
LMNA interacts with STX2 (physical association; STX2 dna). chromatin immunoprecipitation assay, fibroblast of dermis, dermis, PMID 24782521
MECOM interacts with LMNA (physical association). anti bait coimmunoprecipitation, epithelial cell, ovary adenocarcinoma cell line, PMID 23858473